Organism: Saccharomyces cerevisiae S288C
Source: CYC2008 curated catalogue

Subunits:
1. CBF1
2. MET28
3. MET4

Method: Reconstituted Complex
References: PMID 9171357

Complex: Cbf1p/Met4p/Met28p complex